Type: chemical
Organism: Homo sapiens

Targets:
1. [this chemical] down-regulates CDK7 by chemical inhibition. Other
2. [this chemical] down-regulates CDK9 by chemical inhibition. Other

Regulator: PHA-767491
Identifier: CID:11715767